Relations of Homo sapiens DNTTIP2 in Comparative Toxicogenomics Database, through Pathway Commons
Gene-to-gene relations here were derived automatically, often by joining two papers through a shared chemical. They need not mean that one gene acts on the other.

DNTTIP2 has its expression controlled by FGF2 [PMID 37664457].
DNTTIP2 has its state changed by OGA.
DNTTIP2 is affected by (-)-epigallocatechin 3-gallate [PMID 22079256]; 17beta-estradiol [PMID 31614463]; 2,3,7,8-tetrachlorodibenzodioxine [PMID 18762178, 19465110, 32109520]; CGP 52608 [PMID 28238834]; FR900359 [PMID 37730182]; N(alpha)-methyl-L-tryptophan [PMID 31054353]; Silver [PMID 26014281]; acrylamide [PMID 32763439]; aflatoxin M1 [PMID 30928695]; aristolochic acid A [PMID 33212167]; azoxystrobin [PMID 33512557]; benzo[a]pyrene [PMID 19770486, 20106945, 21632981, 22316170, 27901495, 30453624]; bisphenol A [PMID 29275510, 30816183, 30903817, 32528016, 33221593, 34947998 and 1 more]; bisphenol F [PMID 31601247]; caffeine [PMID 35688186]; cobalt dichloride [PMID 19376846]; copper(II) sulfate [PMID 19549813]; coumarin [PMID 35688186]; cyclosporin A [PMID 20106945, 25562108]; deoxynivalenol [PMID 31863870, 35307453]; dicrotophos [PMID 28302478]; disodium selenite [PMID 18175754]; doxorubicin [PMID 29803840]; enzyme inhibitor [PMID 23301498]; ethyl methanesulfonate [PMID 23649840].
DNTTIP2 is affected by fenpyroximate [PMID 33512557]; ivermectin [PMID 32959892]; kojic acid [PMID 16595896]; potassium chromate [PMID 22079256]; quercetin [PMID 21632981]; ribonucleotide; rotenone [PMID 33512557]; sulforaphane [PMID 31838189]; testosterone [PMID 33359661]; valproic acid [PMID 29154799].
DNTTIP2 is in a complex with RORA.